Reactions and enzymes of one metabolic pathway
1. CMP-N-acetylneuraminate + beta-D-galactosyl-(1->4)-beta-D-glucosyl-(1<->1)-ceramide = CMP + alpha-N-acetylneuraminyl-(2->3)-beta-D-galactosyl-(1->4)-beta-D-glucosyl-(1<->1)-ceramide
   enzyme: lactosylceramide alpha-2,3-sialyltransferase (EC 2.4.3.9) [Homo sapiens ST3GAL5; Mus musculus St3gal5]
   note: natural substrates, generic
   ids: KEGG R03488,R05937; MetaCyc 2.4.99.9-RXN; BRENDA BR47567
2. CMP-N-acetylneuraminate + ganglioside GM3 = CMP + ganglioside GD3
   enzyme: beta-D-galactosyl-(1->3)-N-acetyl-beta-D-galactosaminide alpha-2,3-sialyltransferase (EC 2.4.3.2) [Homo sapiens ST3GAL1, ST3GAL2, ST3GAL4; Mus musculus St3gal1, St3gal2, St3gal4]; alpha-N-acetylneuraminate alpha-2,8-sialyltransferase (EC 2.4.3.8) [Homo sapiens ST8SIA1, ST8SIA3; Mus musculus St8sia1, St8sia3]
   note: natural substrates
   ids: KEGG R04583,R05940; MetaCyc RXN-18275; BRENDA BS434634,BS461568
3. CMP-N-acetylneuraminate + GD1a <=> CMP + GT1a
   enzyme:  (EC 2.4.99)
   note: Siat8e; natural substrates, generic
   ids: KEGG R05943
4. CMP-N-acetylneuraminate + GD1a <=> CMP + GT1aalpha
   enzyme: no enzyme assigned
   note: Siat7f; natural substrates, generic
   ids: KEGG R05945
5. CMP-N-acetylneuraminate + GD3 <=> CMP + GT3
   enzyme: alpha-N-acetylneuraminate alpha-2,8-sialyltransferase (EC 2.4.3.8) [Homo sapiens ST8SIA1, ST8SIA3; Mus musculus St8sia1, St8sia3]
   note: Siat8e; natural substrates
   ids: KEGG R05947
6. CMP-N-acetylneuraminate + GD1b <=> CMP + GT1b
   enzyme: beta-D-galactosyl-(1->3)-N-acetyl-beta-D-galactosaminide alpha-2,3-sialyltransferase (EC 2.4.3.2) [Homo sapiens ST3GAL1, ST3GAL2, ST3GAL4; Mus musculus St3gal1, St3gal2, St3gal4]
   note: natural substrates
   ids: KEGG R05949
7. CMP-N-acetylneuraminate + GT1b <=> CMP + GQ1b
   enzyme:  (EC 2.4.99)
   note: Siat8e; natural substrates
   ids: KEGG R05950
8. CMP-N-acetylneuraminate + GT1b <=> CMP + GQ1balpha
   enzyme: no enzyme assigned
   note: Siat7f; natural substrates
   ids: KEGG R05951
9. CMP-N-acetylneuraminate + GT1c <=> CMP + GQ1c
   enzyme:  (EC 2.4.99)
   note: natural substrates
   ids: KEGG R05954
10. CMP-N-acetylneuraminate + GQ1c <=> CMP + GP1c
   enzyme:  (EC 2.4.99)
   note: natural substrates
   ids: KEGG R05955
11. CMP-N-acetylneuraminate + GA1 <=> CMP + GM1b
   enzyme: beta-D-galactosyl-(1->3)-N-acetyl-beta-D-galactosaminide alpha-2,3-sialyltransferase (EC 2.4.3.2) [Homo sapiens ST3GAL1, ST3GAL2, ST3GAL4; Mus musculus St3gal1, St3gal2, St3gal4]
   note: natural substrates
   ids: KEGG R05957
12. CMP-N-acetylneuraminate + GM1b <=> CMP + GD1c
   enzyme: no enzyme assigned
   note: Siat8e; natural substrates
   ids: KEGG R05958
13. CMP-N-acetylneuraminate + GM1b <=> CMP + GD1a
   enzyme: alpha-N-acetylneuraminyl-2,3-beta-galactosyl-1,3-N-acetylgalactosaminide 6-alpha-sialyltransferase (EC 2.4.3.7) [Homo sapiens ST6GALNAC3, ST6GALNAC4; Mus musculus St6galnac3, St6galnac4]
   note: Siat7c, Siat7d, Siat7e, Siat7f; natural substrates
   ids: KEGG R05959
14. UDP-galactose + N-acetyl-D-galactosaminyl-(N-acetylneuraminyl)-D-galactosyl-1,4-beta-D-glucosyl-N-acylsphingosine = UDP + D-galactosyl-1,3-beta-N-acetyl-D-galactosaminyl-(N-acetylneuraminyl)-D-galactosyl-D-glucosyl-N-acylsphingosine
   enzyme: N-acetylgalactosaminide beta-1,3-galactosyltransferase (EC 2.4.1.122) [Homo sapiens C1GALT1; Mus musculus C1galt1]; ganglioside galactosyltransferase (EC 2.4.1.62) [Homo sapiens B3GALT4; Mus musculus B3galt4]
   note: natural substrates
   ids: KEGG R04631,R05941; MetaCyc GANGLIOSIDE-GALACTOSYLTRANSFERASE-RXN; BRENDA BS322863
15. UDP-galactose + GD2 = UDP + Gd1b
   enzyme: ganglioside galactosyltransferase (EC 2.4.1.62) [Homo sapiens B3GALT4; Mus musculus B3galt4]
   note: natural substrates
   ids: KEGG R05110,R05948; BRENDA BS322866
16. UDP-N-acetyl-D-galactosamine + (N-acetylneuraminyl)-D-galactosyl-D-glucosylceramide = UDP + N-acetyl-D-galactosaminyl-(N-acetylneuraminyl)-D-galactosyl-D-glucosylceramide
   enzyme: (N-acetylneuraminyl)-galactosylglucosylceramide N-acetylgalactosaminyltransferase (EC 2.4.1.92) [Homo sapiens B4GALNT1; Mus musculus B4galnt1]
   note: natural substrates
   ids: KEGG R04584,R05939; MetaCyc 2.4.1.92-RXN; BRENDA BS323116
17. UDP-N-acetyl-D-galactosamine + GD3-ganglioside = UDP + GD2-ganglioside
   enzyme: (N-acetylneuraminyl)-galactosylglucosylceramide N-acetylgalactosaminyltransferase (EC 2.4.1.92) [Homo sapiens B4GALNT1; Mus musculus B4galnt1]
   note: natural substrates
   ids: KEGG R05109,R05946; BRENDA BS323121
18. UDP-N-acetyl-D-galactosamine + Lactosylceramide <=> UDP + GA2
   enzyme: (N-acetylneuraminyl)-galactosylglucosylceramide N-acetylgalactosaminyltransferase (EC 2.4.1.92) [Homo sapiens B4GALNT1; Mus musculus B4galnt1]
   note: natural substrates, generic
   ids: KEGG R05938
19. UDP-N-acetyl-D-galactosamine + GT3 <=> UDP + GT2
   enzyme: (N-acetylneuraminyl)-galactosylglucosylceramide N-acetylgalactosaminyltransferase (EC 2.4.1.92) [Homo sapiens B4GALNT1; Mus musculus B4galnt1]
   note: natural substrates
   ids: KEGG R05952
20. CMP-N-acetyl-beta-neuraminate + ganglioside GM1a = CMP + ganglioside GD1a
   enzyme: beta-D-galactosyl-(1->3)-N-acetyl-beta-D-galactosaminide alpha-2,3-sialyltransferase (EC 2.4.3.2) [Homo sapiens ST3GAL1, ST3GAL2, ST3GAL4; Mus musculus St3gal1, St3gal2, St3gal4]
   note: natural substrates
   ids: KEGG R04648,R05942; MetaCyc 2.4.99.2-RXN; BRENDA BS354586
21. GDP-L-fucose + GM1 <=> GDP + Fucosyl-GM1
   enzyme:  (EC 2.4.1)
   note: natural substrates, generic
   ids: KEGG R05944
22. GM1 + H2O <=> GM2 + D-Galactose
   enzyme: beta-galactosidase (EC 3.2.1.23) [Homo sapiens GLB1, GLB1L, GLB1L2, GLB1L3; Mus musculus Glb1, Glb1l, Glb1l2, Glb1l3; Escherichia coli K-12 ebgA, lacZ; Arabidopsis thaliana BGAL10, BGAL11, BGAL12, BGAL13, BGAL14, BGAL15, BGAL16, BGAL17, BGAL1, BGAL2, BGAL3, BGAL4; Bacillus subtilis subsp. subtilis str. 168 yesZ, ganA]
   note: natural substrates, generic
   ids: KEGG R06010
23. UDP-D-galactose + GT2 <=> UDP + GT1c
   enzyme: ganglioside galactosyltransferase (EC 2.4.1.62) [Homo sapiens B3GALT4; Mus musculus B3galt4]
   note: natural substrates
   ids: KEGG R05953
24. UDP-D-galactose + GA2 <=> UDP + GA1
   enzyme: ganglioside galactosyltransferase (EC 2.4.1.62) [Homo sapiens B3GALT4; Mus musculus B3galt4]
   note: natural substrates
   ids: KEGG R05956
25. GM2 + H2O <=> GM3 + N-Acetyl-D-galactosamine
   enzyme: beta-N-acetylhexosaminidase (EC 3.2.1.52) [Homo sapiens HEXA, HEXB, HEXD; Mus musculus Chil3, Hexa, Hexb, Hexd; Escherichia coli K-12 nagZ; Arabidopsis thaliana HEXO1, HEXO2, HEXO3; Bacillus subtilis subsp. subtilis str. 168 nagZ]
   note: natural substrates, generic
   ids: KEGG R06004
Gene names in square brackets are Swiss-Prot proteins with that EC number.

Pathway: Glycosphingolipid biosynthesis - ganglio series (KEGG pathway; reactions matched in BKMS-react)